One subsystem of OptFlux repository model iYali4, a genome-scale metabolic model of Yarrowia lipolytica CLIB122: 3 reactions and 3 genes.

1. 2-oxoadipate dehydrogenase, EC 1.3.8.6
   NAD_C21H27N7O14P2 + coenzyme A_C21H36N7O16P3S + 2-oxoadipic acid_C6H6O5 => NADH_C21H29N7O14P2 + carbon dioxide_CO2 + glutaryl-CoA_C26H42N7O19P3S  (mitochondrion)
   Genes: YALI0F23749g

2. crotonyl-CoA hydratase, EC 4.2.1.17
   H2O_H2O + crotonoyl-CoA_C25H40N7O17P3S <=> (S)-3-hydroxybutanoyl-CoA_C25H42N7O18P3S  (mitochondrion)
   Genes: YALI0B10406g

3. (S)-3-Hydroxybutanoyl-CoA oxidoreductase, EC 1.1.1.35
   NAD_C21H27N7O14P2 + (S)-3-hydroxybutanoyl-CoA_C25H42N7O18P3S => H+_p+1 + NADH_C21H29N7O14P2 + acetoacetyl-CoA_C25H40N7O18P3S  (mitochondrion)
   Genes: YALI0C08811g

Subsystem: Lysine degradation